Ccl12
Organism: Mus musculus
Protein name: C-C motif chemokine 12

Receptors in cell-cell communication lists:
Ccr2 (C-C chemokine receptor type 2): listed by Baccin 2020, CellChatDB v2, CellTalkDB, ConnectomeDB2025, LIANA mouse consensus, NicheNet v1, OmniPath ligrecextra; CCL signalling; secreted signaling; KEGG: mmu04060; stimulation; Chemokine; secreted ligand; curators' verdict: not expressed; PMID 10714678, 16543609, 10529171, 8530354, 9287323, 20219869, 15207250, 7759884, 12554737, 11310855, 9115216, 9276730, 11470772, 9169459, 9837883, 22633458, 10770925, 9336350, 15629146, 9346309, 10699158, 28389721, 10488147, 9312096, 35570218
Ccr4 (C-C chemokine receptor type 4): listed by Baccin 2020, CellTalkDB, LIANA mouse consensus, NicheNet v1, OmniPath ligrecextra; stimulation; Chemokine; secreted ligand; curators' verdict: not expressed; PMID 29858743, 16421945, 17160712
Ccr5 (C-C chemokine receptor type 5): listed by Baccin 2020, Ding 2016, LIANA mouse consensus, NicheNet v1, OmniPath ligrecextra; stimulation; Chemokine; secreted ligand; curators' verdict: not expressed; PMID 16298345, 10477718
Ackr2 (Atypical chemokine receptor 2): listed by Baccin 2020, LIANA mouse consensus, NicheNet v1, OmniPath ligrecextra; Chemokine; secreted ligand; curators' verdict: not expressed; PMID 9405404, 22633458, 9364936, 16189514, 10699158, 26740381
Ackr4 (Atypical chemokine receptor 4): listed by Baccin 2020, LIANA mouse consensus, NicheNet v1, OmniPath ligrecextra; predicted; Chemokine; secreted ligand; curators' verdict: not expressed; PMID 10734104, 9364936, 16189514, 9405404
Ccr1 (C-C chemokine receptor type 1): listed by Baccin 2020, LIANA mouse consensus, NicheNet v1, OmniPath ligrecextra; stimulation; Chemokine; secreted ligand; curators' verdict: not expressed; PMID 8631787, 7679328, 9115216, 10699158
Ccr10 (C-C chemokine receptor type 10): listed by Baccin 2020, LIANA mouse consensus, NicheNet v1, OmniPath ligrecextra; predicted; stimulation; Chemokine; secreted ligand; curators' verdict: not expressed; PMID 10706668, 9364936
Ccr3 (Probable C-C chemokine receptor type 3): listed by Baccin 2020, LIANA mouse consensus, NicheNet v1, OmniPath ligrecextra; stimulation; Chemokine; secreted ligand; curators' verdict: not expressed; PMID 8642344, 15207250
A0A0R4J0J4: listed by OmniPath ligrecextra; PMID 22633458, 13679391, 17416748, 10699158, 8132497, 26740381
Ackr1 (Atypical chemokine receptor 1): listed by NicheNet v1; predicted